PMVK (Homo sapiens): relations recorded in Recon X
These relations were computed from reaction records, so a cited paper may support only one of the underlying steps.

PMVK catalyses a step that precedes the step catalysed by MVD [PMID 6833883, 8188698, 8626466, 11111079, 14729858, 16519518 and 4 more].
PMVK controls consumption of (R)-5-phosphonatomevalonate(3-) [PMID 6833883, 11111079, 14729858, 16519518, 17015489, 17902708 and 1 more].
PMVK controls production of (R)-5-diphosphomevalonic acid [PMID 6833883, 11111079, 14729858, 16519518, 17015489, 18216769].